Curated chemical-gene interactions, Comparative Toxicogenomics Database
Organism: Chlorocebus aethiops

Effects on cell and tissue processes:
- the compound results in decreased viral life cycle, in Vero Cells (PMID 31462558)
- [the compound results in increased abundance of surfactin peptide] which results in decreased viral life cycle, in Vero Cells (PMID 31462558)

Compound: Peptidoglycan (MeSH D010457)
